# Pcdhb22
Organism: Mus musculus

Receptors in cell-cell communication lists:
1. Pcdhb22: listed by CellChatDB v2, ConnectomeDB2025; PCDH signalling; cell-cell contact; PMID 35253643, 32694982, 25171406
2. Derl1 (Derlin-1): listed by NicheNet v1; predicted
3. Plxna3 (Plexin-A3): listed by NicheNet v1; predicted